Automatic matches of the figure's words to Homo sapiens gene names (unchecked): RAD23A, STAT1, SP1, BCL2, SELP, KITLG, NGFR, RELA, YY1, CXCR4, TNFRSF10C, CDH1, ITGA2, MPO, TNFRSF11B

Caption: Identification of putative signaling regulators for immune-modification. Key node analysis in the TRANSPATH database for putative unique signaling master regulator/molecule at 0.5 h with significant inhibition of expression (≥3-fold decrease) in LPS-induced THP-1 cells co-treated with (A) shikonin, (B) emodin, or (C) BF/S+L/Ep at 12 h. Less than four hierarchical levels of regulation were accepted and selected. Pink circle: the putative master regulator/molecule; green box: the ratio of gene expression seen with the phytocompounds plus LPS compared to LPS only; gray circle: assigned molecule in the putative pathway; ↑: activation; ⊥: inhibition.
Paper: Differential functional genomic effects of anti-inflammatory phytocompounds on immune signaling. Shao-Chih Chiu, et al. BMC Genomics. 2010;11:513-513. PMC2997007, F6
Pathway figure: Identification of putative signaling regulators for immune-modification
